Cellular metabolic flux distributions
Flux Connections Between Gluconate Pathway, Glycolysis, and Pentose–Phosphate Pathway During Carbohydrate Metabolism in Bacillus megaterium QM B1551. Julie A. Wushensky, et al. Front Microbiol. 2018;9:2789. PMC6262346, F6

Cellular metabolic flux distributions. Metabolic flux analysis of B. megaterium QM B1551 during feeding on (A) [1,2-13C2]-glucose or (B) a mixture of [1,2,3-13C3]-glucose, [1,6-13C2]-fructose, and unlabeled xylose. All fluxes were normalized to 100% glucose uptake and the thickness of each arrow was scaled to this flux percentage. Fluxes toward biomass production are shown in red. Gluconate excretion is shown in blue. Flux values (average ± data range) were generated using experimental data from two independent biological replicates, at OD600 = 2. Growth curves in Supplementary Figure indicate when data were acquired during biomass growth. Definitions for metabolite abbreviations are as shown in Figure caption.
